18-hydroxycortisol
Homo sapiens, Comparative Toxicogenomics Database, MeSH C033689

Interactions in context:
- CYP11B1 protein affects the chemical synthesis of 18-hydroxycortisol (PMID 15356073)
- CYP11B2 protein affects the chemical synthesis of 18-hydroxycortisol (PMID 15356073)
- POMC protein results in increased abundance of 18-hydroxycortisol (PMID 3015796)
